Pathway figure: Sinergistic effects of PARP inhibitors and mAbs targeting EGF, HER2 and VEGF pathways
Paper: Enhancing tumor-targeting monoclonal antibodies therapy by PARP inhibitors. José Yélamos, et al. Oncoimmunology. 2016;5(1):e1065370. PMC4760278, F2

Caption: Sinergistic effects of PARP inhibitors and mAbs targeting EGF, HER2 and VEGF pathways. (A) Ligands binding to EGFR activates various intracellular signaling pathways including AKT, ERK and STAT pathways resulting in increased cell proliferation, migration, survival and expression of components of the HR pathway. HER2 activation requires heterodimerization with other (ligand-bound) EGFR-family receptors, most notably HER3 (left panel). These processes are limitated by mAbs targeting these receptors (central panel). Interestingly, decrease HR components expression may generate a BRCAness situation that in the presence of PARP inhibitors result in synthetic lethality and cell death. Moreover, PARP inhibitors might overcame the resistance to mAbs targeting either EGFR or HER2 by different mechanisms (right panel). (B) Ligand binding to VEGF activates various intracellular signaling pathways including AKT, and ERK resulting in angiogenesis. mAbs against VEGF or VEGFR prevent the activation of VEGF-dependent signaling pathways and therefore limited angiogenesis. Mechanisms of resistance to mAbs targeting VEGF pathway comprise the activation of a hypoxia response including HIF induction, which in turn drives the release of additional angiogenic factors. PARP inhibitors dampen the expression and function of HIF. In addition, cells exposed to hypoxia have decreseased HR response that in the presence of PARP inhibitors might leads to cell death by the principle of synthetic lethality.
